A KEGG organism pathway
Organism: Homo sapiens (human) (Eukaryotes > Animals > Mammals > Primates)

Interactions and regulation
  Key: -> activation, -| inhibition, => induced expression, =| repressed expression, --- binding, -+- dissociation, ..> indirect effect, -/- lost interaction, ... state change.
  ABL1/BCR -> GRB2; STAT5A/STAT5B
  ABL1/BCR -> the complex of CRK/CRKL + CBL; SHC2 group (SHC2, SHC4, SHC3, SHC1) (phosphorylation)
  ABL1/BCR ..> MYC
  the complex of CRK/CRKL + CBL -> PIK3CA group (PIK3CA, PIK3CB, PIK3CD, PIK3R1, PIK3R2, PIK3R3)
  PIK3CA group is linked to AKT3/AKT1/AKT2 via Phosphatidylinositol-3,4,5-trisphosphate
  AKT3/AKT1/AKT2 -> CHUK/IKBKB/IKBKG; MDM2 (phosphorylation)
  AKT3/AKT1/AKT2 -| BAD; CDKN1B (phosphorylation)
  BAD -| BCL2L1
  CHUK/IKBKB/IKBKG phosphorylates NFKBIA
  MDM2 -| TP53
  GRB2 -> GAB2; SOS1/SOS2
  GAB2 -> PIK3CA group; PTPN11
  SOS1/SOS2 -> HRAS/KRAS/NRAS
  HRAS/KRAS/NRAS -> ARAF/RAF1/BRAF
  ARAF/RAF1/BRAF -> MAP2K1/MAP2K2 (phosphorylation)
  MAP2K1/MAP2K2 -> MAPK1/MAPK3 (phosphorylation)
  STAT5A/STAT5B => BCL2L1
  NFKB1/RELA -+- NFKBIA
  CDKN2A -/- MDM2
  TP53 => CDKN1A
  CDKN1A -| the complex of CDK4/CDK6 + CCND1
  the complex of CDK4/CDK6 + CCND1 phosphorylates RB1
  CDKN2A -/- the complex of CDK4/CDK6 + CCND1
  TP53 -/- CDKN1A; GADD45G/GADD45A/GADD45B; BAX; BAK1; DDB2; POLK
  E2F1/E2F2/E2F3 -+- RB1
  TGFB1/TGFB2/TGFB3 -> the complex of TGFBR2 + TGFBR1
  the complex of TGFBR2 + TGFBR1 -> SMAD3 (phosphorylation)
  SMAD4 --- SMAD3
  MECOM -> the complex of HDAC1/HDAC2 + CTBP1/CTBP2
  MECOM/RUNX1 -> the complex of HDAC1/HDAC2 + CTBP1/CTBP2

Genes
  AKT3 (10000): AKT serine/threonine kinase 3 [K04456; EC 2.7.11.1]
  CDK4 (1019): cyclin dependent kinase 4 [K02089; EC 2.7.11.22]
  CDK6 (1021): cyclin dependent kinase 6 [K02091; EC 2.7.11.22]
  CDKN1A (1026): cyclin dependent kinase inhibitor 1A [K06625]
  CDKN1B (1027): cyclin dependent kinase inhibitor 1B [K06624]
  CDKN2A (1029): cyclin dependent kinase inhibitor 2A [K06621]
  GADD45G (10912): growth arrest and DNA damage inducible gamma [K04402]
  P3R3URF-PIK3R3 (110117499): P3R3URF-PIK3R3 readthrough [K02649]
  CHUK (1147): component of inhibitor of nuclear factor kappa B kinase complex [K04467; EC 2.7.11.10]
  CRK (1398): CRK proto-oncogene, adaptor protein [K04438]
  CRKL (1399): CRK like proto-oncogene, adaptor protein [K04438]
  CTBP1 (1487): C-terminal binding protein 1 [K04496; EC 1.1.1.428]
  CTBP2 (1488): C-terminal binding protein 2 [K04496; EC 1.1.1.428]
  DDB2 (1643): damage specific DNA binding protein 2 [K10140]
  GADD45A (1647): growth arrest and DNA damage inducible alpha [K04402]
  E2F1 (1869): E2F transcription factor 1 [K06620, K17454]
  E2F2 (1870): E2F transcription factor 2 [K09389]
  E2F3 (1871): E2F transcription factor 3 [K06620]
  AKT1 (207): AKT serine/threonine kinase 1 [K04456; EC 2.7.11.1]
  AKT2 (208): AKT serine/threonine kinase 2 [K04456; EC 2.7.11.1]
  MECOM (2122): MDS1 and EVI1 complex locus [K04462; EC 2.1.1.367]
  ABL1 (25): ABL proto-oncogene 1, non-receptor tyrosine kinase [K06619; EC 2.7.10.2]
  SHC2 (25759): SHC adaptor protein 2 [K06279, K17447]
  GRB2 (2885): growth factor receptor bound protein 2 [K04364]
  HDAC1 (3065): histone deacetylase 1 [K06067; EC 3.5.1.98]
  HDAC2 (3066): histone deacetylase 2 [K06067; EC 3.5.1.98]
  HRAS (3265): HRas proto-oncogene, GTPase [K02833]
  IKBKB (3551): inhibitor of nuclear factor kappa B kinase subunit beta [K07209; EC 2.7.11.10]
  ARAF (369): A-Raf proto-oncogene, serine/threonine kinase [K08845; EC 2.7.11.1]
  KRAS (3845): KRAS proto-oncogene, GTPase [K07827]
  SHC4 (399694): SHC adaptor protein 4 [K06279, K17449]
  SMAD3 (4088): SMAD family member 3 [K23605]
  SMAD4 (4089): SMAD family member 4 [K04501]
  MDM2 (4193): MDM2 proto-oncogene [K06643; EC 2.3.2.27]
  MYC (4609): MYC proto-oncogene, bHLH transcription factor [K04377]
  GADD45B (4616): growth arrest and DNA damage inducible beta [K04402]
  NFKB1 (4790): nuclear factor kappa B subunit 1 [K02580]
  NFKBIA (4792): NFKB inhibitor alpha [K04734]
  NRAS (4893): NRAS proto-oncogene, GTPase [K07828]
  POLK (51426): DNA polymerase kappa [K03511; EC 2.7.7.7]
  PIK3CA (5290): phosphatidylinositol-4,5-bisphosphate 3-kinase catalytic subunit alpha [K00922; EC 2.7.1.153]
  PIK3CB (5291): phosphatidylinositol-4,5-bisphosphate 3-kinase catalytic subunit beta [K00922; EC 2.7.1.153]
  PIK3CD (5293): phosphatidylinositol-4,5-bisphosphate 3-kinase catalytic subunit delta [K00922; EC 2.7.1.153]
  PIK3R1 (5295): phosphoinositide-3-kinase regulatory subunit 1 [K02649]
  PIK3R2 (5296): phosphoinositide-3-kinase regulatory subunit 2 [K02649]
  SHC3 (53358): SHC adaptor protein 3 [K06279, K17448]
  MAPK1 (5594): mitogen-activated protein kinase 1 [K04371; EC 2.7.11.24]
  MAPK3 (5595): mitogen-activated protein kinase 3 [K04371; EC 2.7.11.24]
  MAP2K1 (5604): mitogen-activated protein kinase kinase 1 [K04368; EC 2.7.12.2]
  MAP2K2 (5605): mitogen-activated protein kinase kinase 2 [K04369; EC 2.7.12.2]
  BAD (572): BCL2 associated agonist of cell death [K02158]
  BAK1 (578): BCL2 antagonist/killer 1 [K14021]
  PTPN11 (5781): protein tyrosine phosphatase non-receptor type 11 [K07293; EC 3.1.3.48]
  BAX (581): BCL2 associated X, apoptosis regulator [K02159]
  RAF1 (5894): Raf-1 proto-oncogene, serine/threonine kinase [K04366; EC 2.7.11.1]
  RB1 (5925): RB transcriptional corepressor 1 [K06618]
  CCND1 (595): cyclin D1 [K04503]
  RELA (5970): RELA proto-oncogene, NF-kB subunit [K04735]
  BCL2L1 (598): BCL2 like 1 [K04570]
  BCR (613): BCR activator of RhoGEF and GTPase [K08878; EC 2.7.11.1]
  SHC1 (6464): SHC adaptor protein 1 [K06279]
  SOS1 (6654): SOS Ras/Rac guanine nucleotide exchange factor 1 [K03099]
  SOS2 (6655): SOS Ras/Rho guanine nucleotide exchange factor 2 [K03099]
  BRAF (673): B-Raf proto-oncogene, serine/threonine kinase [K04365; EC 2.7.11.1]
  STAT5A (6776): signal transducer and activator of transcription 5A [K11223]
  STAT5B (6777): signal transducer and activator of transcription 5B [K11224]
  TGFB1 (7040): transforming growth factor beta 1 [K13375]
  TGFB2 (7042): transforming growth factor beta 2 [K13376]
  TGFB3 (7043): transforming growth factor beta 3 [K13377]
  TGFBR1 (7046): transforming growth factor beta receptor 1 [K04674; EC 2.7.11.30]
  TGFBR2 (7048): transforming growth factor beta receptor 2 [K04388; EC 2.7.11.30]
  TP53 (7157): tumor protein p53 [K04451]
  PIK3R3 (8503): phosphoinositide-3-kinase regulatory subunit 3 [K02649]
  IKBKG (8517): inhibitor of nuclear factor kappa B kinase regulatory subunit gamma [K07210]
  RUNX1 (861): RUNX family transcription factor 1 [K08367]
  CBL (867): Cbl proto-oncogene [K04707; EC 2.3.2.27]
  GAB2 (9846): GRB2 associated binding protein 2 [K08091]

Compounds on the reference map, across all species
Phosphatidylinositol-3,4,5-trisphosphate

The pathway described above: Chronic myeloid leukemia - Homo sapiens (human)
KEGG pathway hsa05220
Class: Human Diseases > Cancer: specific types

Chronic myeloid leukemia (CML) is a clonal myeloproliferative disorder of a pluripotent stem cell. The natural history of CML has a triphasic clinical course comprising of an initial chronic phase (CP), which is characterized by expansion of functionally normal myeloid cells, followed by an accelerated phase (AP) and finally a more aggressive blast phase (BP), with loss of terminal differentiation capacity. On the cellular level, CML is associated with a specific chromosome abnormality, the t(9; 22) reciprocal translocation that forms the Philadelphia (Ph) chromosome. The Ph chromosome is the result of a molecular rearrangement between the c-ABL proto-oncogene on chromosome 9 and the BCR (breakpoint cluster region) gene on chromosome 22. The BCR/ABL fusion gene encodes p210 BCR/ABL, an oncoprotein, which, unlike the normal p145 c-Abl, has constitutive tyrosine kinase activity and is predominantly localized in the cytoplasm. While fusion of c-ABL and BCR is believed to be the primary cause of the chronic phase of CML, progression to blast crisis requires other molecular changes. Common secondary abnormalities include mutations in TP53, RB, and p16/INK4A, or overexpression of genes such as EVI1. Additional chromosome translocations are also observed,such as t(3;21)(q26;q22), which generates AML1-EVI1.

Network elements
  BCR-ABL fusion kinase to RAS-ERK signaling pathway (N00002): BCR-ABL -> GRB2 -> SOS -> RAS -> RAF -> MEK -> ERK
  BCR-ABL fusion kinase to PI3K signaling pathway (N00048): BCR-ABL -> (CRKL+CBL+CRK) -> PI3K -> PIP3 -> AKT -| BAD
  BCR-ABL fusion kinase to Jak-STAT signaling pathway (N00055): BCR-ABL -> STAT5 => BCL2L1
  Deleted p14(ARF) to p21-cell cycle G1/S (N00067): CDKN2A* // MDM2 -| TP53 => CDKN1A -| (CCND+CDK4/6) -> RB1 // E2F
  Mutation-inactivated p16(INK4a) to p16-cell cycle G1/S (N00070): CDKN2A* // (CCND+CDK4/6) -> RB1 // E2F
  Loss of RB1 to cell cycle G1/S (N00074): RB1* // E2F
  AML1-EVI1 fusion to TGF-beta signaling pathway (N00106): AML1-EVI1 -| SMAD3 == SMAD4
  EVI-1 overexpression to TGF-beta signaling pathway (N00107): EVI1* -| SMAD3 == SMAD4
  Mutation-inactivated TP53 to transcription (N00115): TP53* // (CDKN1A,GADD45,BAX,BAK1,DDB2,POLK)

Diseases
  Chronic myeloid leukemia (H00004)

Drugs
  Imatinib mesylate (USAN); Bosutinib (USAN); Dasatinib (JAN/INN); Vorinostat (JAN/USAN); Nilotinib hydrochloride hydrate (JAN); Dasatinib (USAN); Imatinib (INN); Nilotinib (USAN/INN); Omacetaxine mepesuccinate (USAN); Bosutinib hydrate (JAN); Ponatinib (USAN/INN); Ponatinib hydrochloride (JAN/USAN); Trametinib dimethyl sulfoxide (JAN/USAN); Bafetinib (USAN); Asciminib hydrochloride (JAN/USAN)

Related pathways
  MAPK signaling pathway; Cell cycle; p53 signaling pathway; PI3K-Akt signaling pathway; Apoptosis; TGF-beta signaling pathway; Hematopoietic cell lineage

References
  Ren R. Mechanisms of BCR-ABL in the pathogenesis of chronic myelogenous leukaemia. Nat Rev Cancer 5:172-83 (2005) doi:10.1038/nrc1567
  Deininger MW et al. The molecular biology of chronic myeloid leukemia. Blood 96:3343-56 (2000)
  Calabretta B and Perrotti D. The biology of CML blast crisis. Blood 103:4010-22 (2004) doi:10.1182/blood-2003-12-4111
  Faderl S et al. The biology of chronic myeloid leukemia. N Engl J Med 341:164-72 (1999) doi:10.1056/NEJM199907153410306
  Mitani K. Molecular mechanisms of leukemogenesis by AML1/EVI-1. Oncogene 23:4263-9 (2004) doi:10.1038/sj.onc.1207777
  Dong M and Blobe GC. Role of transforming growth factor-beta in hematologic malignancies. Blood 107:4589-96 (2006) doi:10.1182/blood-2005-10-4169
  Kurokawa M et al. The t(3;21) fusion product, AML1/Evi-1, interacts with Smad3 and blocks transforming growth factor-beta-mediated growth inhibition of myeloid cells. Blood 92:4003-12 (1998) PMID:9834202
  Brusa G et al. p53 loss of function enhances genomic instability and accelerates clonal evolution of murine myeloid progenitors expressing the p(210)BCR-ABL tyrosine kinase. Haematologica 88:622-30 (2003)
  Baldwin AS. Control of oncogenesis and cancer therapy resistance by the transcription factor NF-kappaB. J Clin Invest 107:241-6 (2001) doi:10.1172/JCI11991
  Shin I et al. PKB/Akt mediates cell-cycle progression by phosphorylation of p27(Kip1) at threonine 157 and modulation of its cellular localization. Nat Med 8:1145-52 (2002) doi:10.1038/nm759
  Hantschel O et al. BCR-ABL uncouples canonical JAK2-STAT5 signaling in chronic myeloid leukemia. Nat Chem Biol 8:285-93 (2012) doi:10.1038/nchembio.775
